Pancreatic Stellate Cell-Derived Exosomes in Pancreatic Cancer-Related Diabetes: A Novel Hypothesis
Role of Pancreatic Stellate Cell-Derived Exosomes in Pancreatic Cancer-Related Diabetes: A Novel Hypothesis. Chamini J. Perera, et al. Cancers (Basel). 2021 Oct;13(20):5224. PMC8534084, F3

The figure depicts the concept that pancreatic stellate cells and cancer cells (including PanINs) secrete factors that are carried by exosomes to (i) activate PSCs in and around islets causing islet cell dysfunction and (ii) impair the insulin signalling pathway in hepatocytes, adipocytes and skeletal myocytes leading to insulin resistance. These effects cause hyperglycaemia/diabetes in the early asymptomatic stage of PDAC. Hyperglycaemia can lead to further PSC activation, which in turn drives accelerated PDAC progression.
